Piwi
Organism: Homo sapiens
Source: UniProt family, subfamily

Members (4):
PIWIL1, PIWIL2, PIWIL3, PIWIL4